Organism: Homo sapiens

Steps:

Reaction 1: TFC7L2 mutants don't bind CTBP
Failed reaction: it does not take place, and no products form. Normal inputs: TCF7L2 mutants + CTBPs
Compartment: nucleoplasm
TCF7L2 is subject to frameshift and missense mutations in gastric and colorectal cancers that abolish the CTBP binding domain (Duval et al, 1999a; Duval et al, 1999b; Duval et al, 2000; Tang et al, 2008). These mutant proteins fail to colocalize with CTBP and are unable to repress TCF-mediated transcription in vitro (Cuilliere-Dartigues et al, 2006).
Where:
  TCF7L2 mutants = any of TCF7L2 K485fs*25, TCF7L2 R397W
  TCF7L2 K485fs*25: with Replacement of residues 485 to 506 by SAFATYKVKAAASAHPLQMEAY
  CTBPs = any of CTBP1, CTBP2
Evidence (PubMed): 10597289, 18621708, 10919662, 10485457, 16547505

Members (3): CTBP1, CTBP2, TCF7L2

These steps make up the pathway: Signaling by TCF7L2 mutants
Reactome R-HSA-5339700

Part of: Signaling by WNT in cancer

~50% of colorectal cancers with microsatellite instability show frameshift mutations in TCF7L2 that result in the loss of the CTBP-binding region (Duval et al, 1999; Cuillliere-Dartigues et al, 2006). These cancer cells show decreased colocalization of CTBP and TCF7L2 and have increased expression of a TCF-dependent reporter gene (Cuilliere-Dartigues et al, 2006).
Evidence (PubMed): 16547505